# ctp1

Organism: Schizosaccharomyces pombe
Source: Gene Ontology annotations (PomBase)

Activated targets (1):
- mre11 (SPAC13C5.07), Mre11 nuclease: target of endodeoxyribonuclease activator activity, direct assay, PMID 33836577

Regulator gene: SPCC338.08, CtIP family endonuclease
